Pathway figure: Correlation Between Improved Mating Efficiency and Weakened Scaffold-Kinase Interaction in the Mating Pheromone Response Pathway Revealed by Interspecies Complementation
Paper: Correlation Between Improved Mating Efficiency and Weakened Scaffold-Kinase Interaction in the Mating Pheromone Response Pathway Revealed by Interspecies Complementation. Tianfang Shi, et al. Front Microbiol. 2022;13:865829. PMC9048679, F1

Caption: Ste5 and associated kinases in the pheromone pathway. (A) Model of the pheromone pathway. Pheromone secreted by haploid cells of different mating types binds to a G protein-coupled receptor and promotes the release of Gβγ dimer from Gα monomer. Ste5 is recruited by Gβγ dimer to the plasma membrane and initiates the activation of a kinase cascade. Activated Fus3 is dissociated from Ste5 and stimulates downstream mating responses. (B) Schematic representation of domains of ScSte5. Here and elsewhere in this paper, a prefix of “Sc” stands for protein or gene of S. cerevisiae.
